EC 4.6.1.19: ribonuclease T2 (BRENDA) (part 4 of 4)
Reaction: RNA + H2O = an [RNA fragment]-3'-nucleoside-3'-phosphate + a 5'-hydroxy-ribonucleotide-3'-[RNA fragment]

Jacobs, A.C.; Blanchard, C.E.; Catherman, S.C.; Dunman, P.M.; Murata, Y. An ribonuclease T2 family protein modulates Acinetobacter baumannii abiotic surface colonization (2014), PLoS ONE, 9, e85729.
Organisms: Acinetobacter baumannii, Acinetobacter baumannii 98-37-09
Function: evolution (the enzyme belongs to the ribonuclease T2 family) [Acinetobacter baumannii]; malfunction (disruption of the RNase T2 family gene limits the organism's ability to colonize polystyrene, polypropylene, glass, and stainless steel surfaces, transposon mutagenesis analysis of abiotic surface-colonization of wild-type and mutant strain 98-37-09, the mutant exhibits reduced expression of 29 genes, 15 of which are predicted to be associated with bacterial attachment and surface-associated motility, overview) [Acinetobacter baumannii]; physiological function (the enzyme is a positive regulator of Acinetobacter baumannii's ability to colonize inanimate surfaces and motility) [Acinetobacter baumannii]
Variants: transposon mutagenesis analysis of abiotic surface-colonization of wild-type and enzyme-deletion mutant strain 98-37-09, the mutant exhibits reduced expression of 29 genes, 15 of which are predicted to be associated with bacterial attachment and surface-associated motility, overview [Acinetobacter baumannii]
Application: the enzyme may be an effective target for the intervention of biomaterial colonization, and consequently limit the organisms transmission within the hospital setting [Acinetobacter baumannii]

Han, Y.; Donovan, J.; Rath, S.; Whitney, G.; Chitrakar, A.; Korennykh, A. Structure of human RNase L reveals the basis for regulated RNA decay in the IFN response (2014), Science, 343, 1244-1248.
Organisms: Homo sapiens
Protein: RNASEL (Q05823)
Reaction and mechanism: RNA + H2O = an [RNA fragment]-3'-nucleoside-3'-phosphate + a 5'-hydroxy-ribonucleotide-3'-[RNA fragment] (mechanism of RNA recognition, binding and cleavage by RNase L, overview)
Natural substrates and products: cleavage of biological targets by the enzyme with site selection in mammalian ribosomes and hepatitis C virus RNA, overview
Substrates and products: the enzyme cleaves 3' of UN sequences, RNA sequence recognition involves the KEN domain homodimer, RNA cleavage is carried out by the symmetry-related histidine H672 provided by homodimerization, a single H672 residue per a KEN/KEN dimer is necessary and sufficient for RNA cleavage, overview. With Angptl3 mRNA as substrate, RIDD cleavage sites and the consensus UN-N are utilized by RNase L, Cyp1 mRNAs and pre-mir-17microRNA are all cleaved at UG-C sites
Activators (+): 2',5'-linked oligoadenylates (two different binding sites in the enzyme's ANK domain and a third site in the N lobe of the KH domain, sensing mechanism, structure-function analysis, overview. The KH/KH and kinase extension nuclease (KEN)/KEN interfaces are important in 2',5'-oligoadenylate-dependent enzyme activation)
Function: structure-function analysis, overview. The KH/KH and kinase extension nuclease (KEN)/KEN interfaces are important in 2',5'-oligoadenylate-dependent enzyme activation
Source tissue: HeLa cell
Variants: H672N (catalytically inactive enzyme mutant); H672N (RNA cleavage enzyme mutant, which shows reduced activity compared to the wild-type enzyme. The H672N mutation eliminates the proton transfer but preserves the H-bonding and space-filling character of histidine. Thus, the H672N mutant interacts with RNA analogous to the wild-type protein but without cleaving the RNA. A single H672N mutant is a potent in trans activator for wild-type RNase L, whereas a double H672N mutant is inactive); construction of enzyme comprising residues 21-719; R163A (action potential aI clamp enzyme mutant, which shows reduced activity compared to the wild-type enzyme); R412A (KH/KH interface enzyme mutant, which shows reduced activity compared to the wild-type enzyme); R427A (activator recognition enzyme mutant, which shows reduced activity compared to the wild-type enzyme)
Subunits: dimer (the enzyme forms a crossed homodimer stabilized by ankyrin (ANK) and kinase homology (KH) domains, which positions two kinase extension nuclease (KEN) domains for asymmetric RNA recognition)
Crystal structure: analysis of two crystal structures of human enzyme
Names used: RNase L

Shcherbik, N. Golgi-mediated glycosylation determines residency of the T2 RNase Rny1p in Saccharomyces cerevisiae (2013), Traffic, 14, 1209-1227.
Organisms: Saccharomyces cerevisiae
Function: evolution (the enzyme belongs to the the T2 family of RNases); malfunction (GFP-tagged enzyme wild-type and mutants N37Q/N70Q/N103Q/N123Q and W399R localize to the vacuole, the unglycosylated mutants are unable to be secreted, overview. Glycosylation-defective Rny1p mutants are not destroyed via the ERAD mechanism); enzyme Rny1p requires entering into the endoplasmic reticulum first to become active and uses the adaptor protein Erv29p for packaging into COPII vesicles and transport to the Golgi apparatus
Localisation: endoplasmic reticulum (the 18 N-terminal amino acids form the signal peptide responsible for enzyme entry into the endoplasmic reticulum lumen. Enzyme Rny1p requires entering into the endoplasmic reticulum first to become active by N-glycosylation and uses the adaptor protein Erv29p for packaging into COPII vesicles and transport to the Golgi apparatus, wich results in the further attachment of high-glycans); extracellular (whereas modifications with glycans are dispensable for the nucleolytic activity of Rny1p, Golgi-mediated modifications are critical for its extracellular secretion); Golgi apparatus (enzyme Rny1p requires entering into the endoplasmic reticulum first to become active by N-glycosylation and uses the adaptor protein Erv29p for packaging into COPII vesicles and transport to the Golgi apparatus, which results in the further attachment of high-glycans. Whereas modifications with glycans are dispensable for the nucleolytic activity of Rny1p, Golgi-mediated modifications are critical for its extracellular secretion. Function of Golgi glycosylation in a T2 RNase as a sorting and secretion signal); molecular mechanisms controlling intra- and extracellular localization of enzyme Rny1p , overview. Failure of Golgi-specific glycosylation appears to direct the enzyme to the vacuole as an alternative destination and/or site of terminal degradation, the unglycosylated mutants are unable to be secreted
Post-translational modification: glycoprotein (the enzyme undergoes initial N-linked core glycosylation at four sites, N37, N70, N103 and N123 in the endoplasmic reticulum, four potential N-linked glycosylation sites with the NxS/T consensus sequence in the amino terminal portion of Rny1p: N37KT, N70ET, N103RS and N123DT. The enzyme transport to the Golgi results in the further attachment of high-glycans. Modifications with glycans are dispensable for the nucleolytic enzyme activity. Function of Golgi glycosylation in a T2 RNase as a sorting and secretion signal, overview)
Variants: the DELAT18N mutant lacking the 18 N-terminal amino acids of the signal peptide is catalytically inactive; N37Q/N70Q/N103Q/N123Q (site-directed mutagenesis of N-glycosylation sites, the mutant is mislocated to the vacuole); W399R (site-directed mutagenesis, the mutant is mislocated to the vacuole)
Cloning: expression of GFP-tagged wild-type enzyme and unglycosylated enzyme mutant N37Q/N70Q/N103Q/N123Q in the dolichol pathway-defective alg5DELTA and Golgi-glycosylation-deficient och1DELTA cells and ocalization to the vacuole
Names used: RNase in Yeast 1; Rny1p; T2 RNase

Uccella, S.; La Rosa, S.; Scaldaferri, D.; Monti, L.; Maragliano, R.; Sorrenti, E.; Gariboldi, M.; Taramelli, R.; Sessa, F.; Acquati, F. New insights into hypoxia-related mechanisms involved in different microvascular patterns of bronchopulmonary carcinoids and poorly differentiated neuroendocrine carcinomas. Role of ribonuclease T2 (RNASET2) and HIF-1alpha (2018), Hum. Pathol., 79, 66-76 .
Organisms: Homo sapiens
Protein: RNASET2 (O00584)
Function: metabolism (there is a possible link between the hypoxic state experienced by cancer cells and the expression level of RNASET2. A role of this gene as a stress-response factor is postulated)
Expression: up-regulated (overexpression of RNASET2 in consequence of the activation of HIF-1alpha.); up-regulated (significantly higher expression of RNASET2, HIF-1alpha, and its target CA IX in poorly differentiated than in well-differentiated LuNENs)
Source tissue: lung (neuroendocrine neoplasms of the lung, well differentiated and poorly differentiated)
Names used: RNaseT2

Ferguson, B.J.; Newland, S.A.; Gibbs, S.E.; Tourlomousis, P.; Fernandes dos Santos, P.; Patel, M.N.; Hall, S.W.; Walczak, H.; Schramm, G.; Haas, H.; Dunne, D.W.; Cooke, A.; Zaccone, P. The Schistosoma mansoni T2 ribonuclease omega-1 modulates inflammasome-dependent IL-1beta secretion in macrophages (2015), Int. J. Parasitol., 45, 809-813 .
Organisms: Schistosoma mansoni
Protein: Q2Y2H5
Function: metabolism (modulates inflammasome-dependent IL-1beta secretion in macrophages)
Source tissue: egg (T2 ribonuclease omega-1 is secreted by the eggs)
Names used: T2 ribonuclease omega-1

Huang, J.; Liu, P.; Wang, G. Regulation of mitochondrion-associated cytosolic ribosomes by mammalian mitochondrial ribonuclease T2 (RNASET2) (2018), J. Biol. Chem., 293, 19633-19644 .
Organisms: Homo sapiens, Mus musculus
Protein: Rnaset2a (C0HKG5) [Homo sapiens, Mus musculus]
Function: malfunction (knockdown of the protein in an immortalized mouse cell line TM6 decreases the degradation rate) [Mus musculus]; metabolism (the enzyme degrades mitochondrial RNAs and it is also responsible for selective degradation of the cytosolic rRNAs on the outer membrane. The degradation activity also has a positive effect on nuclear transcription of rRNAs, suggesting a compensatory feedback mechanism, and affects protein translations in and out of mitochondria) [Mus musculus, Homo sapiens]
Localisation: mitochondrial intermembrane space [Mus musculus, Homo sapiens]; mitochondrion [Mus musculus, Homo sapiens]
Source tissue: HEK-293 cell [Homo sapiens]
Names used: RNase T2 [Mus musculus, Homo sapiens]; RNaseT2 [Mus musculus, Homo sapiens]

Ke, X.D.; Shen, S.; Song, L.J.; Yu, C.X.; Kikuchi, M.; Hirayama, K.; Gao, H.; Wang, J.; Yin, X.; Yao, Y.; Liu, Q.; Zhou, W. Characterization of Schistosoma japonicum CP1412 protein as a novel member of the ribonuclease T2 molecule family with immune regulatory function (2017), Parasit. Vectors, 10, 89 .
Organisms: Schistosoma japonicum
Protein: CP1412 (Q6PYW1)
Inhibitors (-): diethyldicarbonate
Function: malfunction (depletion of CP1412 from soluble egg antigen impairs the ability of soluble egg antigen to induce M2 type polarization of RAW264.7macrophages. Immunizing mice with CP1412 induces high antibody titers, increased serum IL-4 and TGF-beta levels and splenic CD4 + CD25 + Foxp3 + T cells, downregulated serum IFN-gamma levels and alleviated the egg granuloma pathology of schistosome infection. In vitro stimulation by rSj CP1412 significantly increased CD4 + CD25 + Foxp3 + T cell numbers in splenocytes of healthy mice. The CP1412 protein with RNase activity inactivated by diethyldicarbonate fails to induce M2 surface marker CD206 expression in RAW264.7 macrophages); metabolism (stimulating RAW264.7 macrophages with recombinant CP1412 raises the expression of CD206, Arg-1 and IL-10, which are related to M2 type macrophage differentiation. Stimulating dendritic cells with rSjCP1412 fails to induce their maturation, and the recombinant protein also inhibits LPS-stimulated dendritic cell maturation)
Source tissue: egg (the CP1412 protein is exclusively secreted/excreted from eggs, but not cercariae and adult worms)
Names used: CP1412